Pathway figure: Synthetic lethality‐associated drug resistance
Paper: Synthetic lethality in cancer therapy: Mechanisms, models and clinical translation for overcoming therapeutic resistance. Junyan Li, et al. Clin Transl Med. 2026 Jan;16(1). PMC12805533, F4
Candidate Homo sapiens genes, from OCR of the figure and alias matching: BRCA1, BRCA2, PALB2, RAD51, ATR, NAMPT, SHMT1, SHMT2, NMNAT2, NMNAT1, MYC, WEE2

Caption: Synthetic lethality‐associated drug resistance. Synthetic lethality‐associated drug resistance can be summarised from three aspects: reprogramming of the DNA damage response (DDR) network, metabolic reprogramming dependency and cell cycle checkpoint dependency. Abbreviations: PALB2, partner and localiser of BRCA2; RAD51, recombination repair defective 51; NHEJ, non‐homologous end joining; USPi, ubiquitin‐specific protease inhibitor; HRR, HR repair; MYC, myelocytomatosis oncogene; NAD+, nicotinamide adenine dinucleotide; PPP, pentose phosphate pathway; NAMPT, nicotinamide phosphoribosyltransferase; NMNAT1, nicotinamide mononucleotide adenylyltransferase 1/2; NMNAT2, nicotinamide nucleotide adenylyltransferase 2; SHMT1/2, serine hydroxymethyltransferase 1/2; dNTP, deoxyribonucleoside triphosphate; NBE1, nuclear envelope breakage factor 1; ATM, ataxia telangiectasia; P53, tumour protein 53; PKMYT1i, protein kinase, membrane‐associated tyrosine/threonine 1 inhibitor; CHK2i, checkpoint kinase 2 inhibitor; G1S, G1/S checkpoint
